Text mining of the figure suggests these Homo sapiens genes: SUFU, GLI2, GLI3, GLI1, PTCH2, PTCH1, GSK3B, SMO, SHH, IHH, DHH, KIF7, BOC

Caption: In vertebrates, there are three Hh ligands, Sonic hedgehog (Shh), Desert hedgehog (Dhh) and Indian hedgehog (Ihh); two 12-pass transmembrane receptors, Patched1 (PTCH1) and Patched2 (PTCH2); Smoothened (Smo); and three transcription factor glioma-associated oncogene homologues, GLI1, GLI2 and GLI3. a Off-state. In the absence of the Hh ligands, the cell surface receptor Patched (Ptch1 or Ptch2) binds to the class F G-protein-coupled receptor Smo and inhibits Smo activity, resulting in the inhibition of Hh signalling pathway activation. b On-state. In the presence of a Hh ligand (Shh, Ihh or Dhh), the Hh ligand binds to its receptor Ptch1 or Ptch2, initiating the classical Hh signalling pathway. Hh induces the phosphorylation of multiple Ser/Thr residues at the carboxy terminus of Smo, resulting in the release of the inhibition of Smo by Ptch. The activated Smo recruits and activates a cascade of cytoplasmic protein complexes to activate the Hh pathway. The target genes of the Hh pathway are transcribed and expressed
Paper: Hedgehog signalling in the tumourigenesis and metastasis of osteosarcoma, and its potential value in the clinical therapy of osteosarcoma. Zhihong Yao, et al. Cell Death Dis. 2018 Jun;9(6):701. PMC5999604, Fig. 2
Pathway figure: Hedgehog signalling in the tumourigenesis and metastasis of osteosarcoma, and its potential value in the clinical therapy of osteosarcoma
